Text mining of the figure suggests these Homo sapiens genes: TNF, TRAF2, UNK, MAPKAPK2, A2M

Caption: TNF pathway inhibition in HGF in response to C. albicans agonist when treated with vitamin E formulation. All gene products highlighted in green are significantly down-regulated.
Paper: Anti-Inflammatory Effects of Vitamin E in Response to Candida albicans. Silvana Barros, et al. Microorganisms. 2020 Jun;8(6):804. PMC7356105, F3
Pathway figure: TNF pathway inhibition in HGF in response to C
